Possible Homo sapiens genes, matched automatically to the figure's text: PHGDH, PSAT1, PSPH, MINPP1, GAPDH, DLAT, GPT, PDC, ACLY, CS, SDHA, NAGS, OGDH, GLUL, ACY1, THRB, BHMT2, OTC, ASL

Caption: Red font indicates upregulation in PzP, green font indicates downregulation, and blue indicates detected but with little change
Paper: Integrative analysis of the metabolome and transcriptome provides insights into the mechanisms of amino acids and their derivatives biosynthesis in Polygonatum. Xiuzhi Wang, et al. PLoS One. 2025;20(6). PMC12193713, F5
Pathway figure: Relationship between key genes in the biosynthetic pathways of amino acids and their derivatives and the synthesis of metabolites
